Causal activity model. Organism: Homo sapiens.

1. palmitoyltransferase activity, enabled by ZDHHC5 [direct assay: PMID 23034182]
   input: NLRP3 [PMID 38092000]
   part of: positive regulation of NLRP3 inflammasome complex assembly [PMID 38092000]
   directly positively regulates (+) step 3 (NLRP3 molecular sensor activity) [direct assay: PMID 23034182]
   indirectly negatively regulates (-) step 3 (NLRP3 molecular sensor activity) [direct assay: PMID 23034182]
   provides input for step 3 (NLRP3 molecular sensor activity) [direct assay: PMID 23034182]
2. palmitoyl-(protein) hydrolase activity, enabled by ABHD17A [direct assay: PMID 38092000]
   input: NLRP3 [PMID 38092000]
   part of: negative regulation of NLRP3 inflammasome complex assembly [PMID 38092000]
   directly negatively regulates (-) step 3 (NLRP3 molecular sensor activity) [direct assay: PMID 38092000]
3. molecular sensor activity, enabled by NLRP3 [direct assay: PMID 16407889]
   input: NEK7 [PMID 1189953]
   occurs in: cytoplasm [PMID 34512673]
   part of: NLRP3 inflammasome complex assembly [PMID 17483456]
   directly positively regulates (+) step 4 (NEK7 molecular function activator activity) [direct assay: PMID 1189953]
4. molecular function activator activity, enabled by NEK7 [direct assay: PMID 19941817]
   input: NLRP3 [PMID 31189953]
   occurs in: cytoplasm [GO_REF:0000024]
   part of: positive regulation of NLRP3 inflammasome complex assembly [PMID 31189953]

Gene products: ABHD17A, NEK7, NLRP3, ZDHHC5

Model: ZDHHC5-mediated palmitoylation of NLRP3 activates inflammasome assembly (Human)